# The Defensin (Defensin) Family (TC 1.C.19)

Transporter Classification Database family. Class 1: Channels/Pores; subclass 1.C: Pore-Forming Toxins (Proteins and Peptides). Superfamily: Defensin Superfamily. 9 transport systems.

1.C.19.1.1  Defensin 1, 2 and 3 precursor, also called human neutrophil peptide.
Example: Mammals Defensin 1-3 precursor of Homo sapiens
Substrates: water, molecule, polyelectrolyte macromolecule
Protein: DEFA1 (P59665) - Neutrophil defensin 1 - Homo sapiens (Human) - Secreted
Structures: 2KHT, 2PM1, 3GNY, 3H6C, 3HJ2, 3HJD, 3LO1, 3LO2, 3LO4, 3LO6, 3LO9, 3LOE, 3LVX, 4DU0, 4LB1, 4LB7, 4LBB, 4LBF
OMIM: 125220
PMIDs: 3174637, 3370315, 2918759, 8530462, 8477861, 8325384, 15489334, 4056036, 15340161, 2917986, 2019582, 1339298, 15616305, 18083107, 1445872, 1445873, 17452329
Pfam: PF00323, PF00879

1.C.19.1.2  Corticostatin III precursor Mammals Corticostatin III precursor of Oryctolagus cuniculus
Substrates: water, molecule, polyelectrolyte macromolecule
Protein: P01376 - Corticostatin-3 - Oryctolagus cuniculus (Rabbit) - Secreted
PMIDs: 2745983, 6643497, 3988726, 1311240
Pfam: PF00323, PF00879

1.C.19.1.3  Neutrophil cationic peptide-1 precursor (permeable to Cl-, Na+ and K+) Mammals Neutrophil defensin GP-CS1 of Cavia porcellus
Substrates: chloride, sodium(1+), potassium(1+)
Protein: P11478 - Neutrophil cationic peptide 1 type A - Cavia porcellus (Guinea pig) - Secreted
PMIDs: 2013325, 3623703, 1659400, 2473036
Pfam: PF00323, PF00879

1.C.19.1.4  Cryptdin-10 precursor (Cl- permeable) Mammals Cryptdin-10 precursor of Mus musculus
Substrates: chloride
Protein: Defa10 (P50708) - Alpha-defensin 10 - Mus musculus (Mouse) - Secreted
PMIDs: 7927786, 8188287
Pfam: PF00323, PF00879

1.C.19.1.5  Defensin-related cryptdin-4 precursor, Crp4 (structure: 2GW9_A) (Cummings and Vanderlick, 2007).AnimalsCrp4 of Mus musculus (P28311)
Substrates: water, molecule, polyelectrolyte macromolecule
Protein: Defa4 (P28311) - Defensin alpha 4 - Mus musculus (Mouse) - Secreted
Structures: 1TV0, 2GW9, 2GWP, 2LEW, 2LEY
PMIDs: 10569786, 15489334, 7927786, 8188287, 1500431, 15595831
Pfam: PF00879

1.C.19.1.6  Theta defensin 1a precursor, RTD1a (Tran et al., 2008)
Example: RTD1 of Macaca mulatta (P82270) [Animals]
Substrates: water, molecule, polyelectrolyte macromolecule
Protein: RTD1A (P82270) - Rhesus theta defensin-1/3 subunit A - Macaca mulatta (Rhesus macaque) - Cell membrane / Multi-pass membrane protein
PMIDs: 10521339, 11527997, 11675394
Pfam: PF00879

1.C.19.1.7  Non-transporting paneth cell-specific defensin, alpha6 percursor (Chu et al. 2012). The structure is known (PDB# 3QTE).
Example: Alpha 6 defensin of Homo sapiens [Mammals]
Protein: DEFA6 (Q6EZF9) - Defensin-6 - Homo sapiens (Human)

1.C.19.1.8  
Protein: NP_066290.1

1.C.19.1.9  
Protein: XP_027621247.1